Organism: Homo sapiens

Regulation collected from pathway and interaction resources:
CSNK2A1 (Casein kinase II subunit alpha) inhibits [this gene product] [PhosphoSite, SIGNOR, iPTMnet; PMID 12060753, 14690499, 26053850]
ATM (Serine-protein kinase ATM) acts on [this gene product] [SPIKE; PMID 17525332]
Phosphorylation at Ser355 by CSNK2A1 [PhosphoSite, SIGNOR; PMID 12060753]
Binding partners, no direction known: AFTPH [HPRD, LMPID; PMID 14665628]; AP1G1 [BioGRID, LMPID; PMID 12215646, 14973137]; ARF1 [BioGRID, HINT, HPRD, Lit-BM-17, SPIKE; PMID 12636914, 11950392, 15143060, 10747089, 21198641, 17145710]; ARF3 [BioGRID, HINT, Lit-BM-17; PMID 14690499, 10749927, 11950392, 12221117]; ARF6 [HINT, InnateDB; PMID 11950392, 22170068, 23603394]; BACE1 [HINT, IntAct, Lit-BM-17; PMID 14567678, 15117318, 15466887, 15886016, 26053850]; CCDC91 [BioGRID, HINT, HPRD, Lit-BM-17; PMID 12808037, 12858163, 17596511, 33961781]; CLTC [HINT, HPRD, Lit-BM-17, SPIKE; PMID 11301005, 17052248, 17344219, 17506864]; DTNB [HuRI, IntAct; PMID 25416956]; [this gene product] [HINT, HPRD; PMID 11859376, 12808037, 12858163, 14567678, 14638859, 15117318, 17506864, 20015111, 11821067]; GGA2 [HINT, IntAct; PMID 14638859, 33961781]; HGS [DOMINO, SPIKE; PMID 15611048]; IGF2R [DOMINO, HINT, HPRD, IntAct, Lit-BM-17, SPIKE; PMID 11387475, 11390366, 11859375, 11859376, 15117318, 20676133, 37219487, 12060753, 14567678]; LRP3 [DOMINO, HPRD, Lit-BM-17, SPIKE; PMID 11390366]; M6PR [DOMINO, HPRD, Lit-BM-17, SPIKE; PMID 11387475, 15044437]; MON2 [DOMINO, SPIKE; PMID 18418388]; RABEP1 [HINT, HPRD, IntAct, Lit-BM-17, SPIKE; PMID 12505986, 14637142, 14665628, 15143060, 15457209, 16473621, 10747088, 14636058, 17145710]; RABGEF1 [HINT, HPRD, Lit-BM-17; PMID 12505986, 15143060]; RNF11 [HINT, HPRD, IntAct, Lit-BM-17, SPIKE; PMID 20676133, 25195858, 37219487, 15231748]; RPS27A [HPRD, SPIKE; PMID 15143060, 17145710]; SMAD3 [HPRD, SPIKE; PMID 15231748]; SORL1 [BioGRID, DOMINO, HINT, HPRD, IntAct, Lit-BM-17, SPIKE; PMID 17855360, 11821067, 20015111, 26053850, 30679749]; SORT1 [DOMINO, HINT, HPRD, IntAct, Lit-BM-17, SPIKE; PMID 11390366, 11821067, 11859376, 20015111, 20676133]; SYNRG [HINT, HPRD, Lit-BM-17, SPIKE; PMID 10747088, 10814529]; TSG101 [HPRD, SPIKE; PMID 15143060, 17145710]; UBC [BioGRID, HINT, InnateDB, Lit-BM-17; PMID 17494868, 14660606, 15143060, 19285159]

Intercellular roles and location: intracellular, receptor

Target: GGA1
Identifier: Q9UJY5
Protein name: ADP-ribosylation factor-binding protein GGA1